Organism: Acidovorax sp. (strain JS42)

Sub-pathway: 5-aminolevulinate from L-glutamyl-tRNA(Glu)
Step 1 of 2: Glutamyl-tRNA reductase, gene hemA (Ajs_0852), UniProt A1W4B9, EC 1.2.1.70
  (S)-4-amino-5-oxopentanoate + tRNA(Glu) + NADP(+) = L-glutamyl-tRNA(Glu) + NADPH + H(+) [RHEA:12344]
  Evidence for the pathway: by sequence model
Step 2 of 2: Glutamate-1-semialdehyde 2,1-aminomutase, gene hemL (Ajs_3581), UniProt A1WBR8, EC 5.4.3.8
  (S)-4-amino-5-oxopentanoate = 5-aminolevulinate [RHEA:14265]
  Cofactors: pyridoxal 5'-phosphate
  Location: Cytoplasm
  Evidence for the pathway: by sequence model

Sub-pathway: coproporphyrinogen-III from 5-aminolevulinate
Step 4 of 4: Uroporphyrinogen decarboxylase, gene hemE (Ajs_3861), UniProt A1WCJ3, EC 4.1.1.37
  uroporphyrinogen III + 4 H(+) = coproporphyrinogen III + 4 CO2 [RHEA:19865]
  Location: Cytoplasm
  Function: Catalyzes the decarboxylation of four acetate groups of uroporphyrinogen-III to yield coproporphyrinogen-III.
  Evidence for the pathway: by sequence model

Pathway: protoporphyrin-IX biosynthesis (porphyrin-containing compound metabolism) in Acidovorax sp. (strain JS42).
